Category: Coxsackievirus Infections
Organism: Homo sapiens
Source: DisGeNet, disease

Members (6):
1. IL6, SIVA1, SLC22A3, SLC22A4, SLC22A5, TNF